Category: intracellular (part 3 of 4)
Organism: Homo sapiens
Source: ComPPI, locational category of intercellular communication

Members (14629):
- MRPL46, MRPL47, MRPL48, MRPL49, MRPL50, MRPL51, MRPL52, MRPL53, MRPL54, MRPL55, MRPL57, MRPL58, MRPL9, MRPS10, MRPS11, MRPS12, MRPS14, MRPS15, MRPS16, MRPS17, MRPS18A, MRPS18B, MRPS18C, MRPS2, MRPS21, MRPS22, MRPS23, MRPS24, MRPS25, MRPS26, MRPS27, MRPS28, MRPS30, MRPS31, MRPS33, MRPS34, MRPS35, MRPS5, MRPS6, MRPS7, MRPS9, MRRF, MRS2, MRTFA, MRTFB, MRTO4, MS4A1, MS4A14, MS4A3, MSANTD2
- MSANTD3, MSANTD4, MSC, MSGN1, MSH2, MSH3, MSH4, MSH5, MSH6, MSI1, MSI2, MSL1, MSL2, MSL3, MSLN, MSMB, MSN, MSRA, MSRB1, MSRB2, MSRB3, MSS51, MST1R, MSTO1, MSX1, MSX2, MT-ATP6, MT-ATP8, MT-CO1, MT-CO2, MT-CO3, MT-CYB, MT-ND1, MT-ND2, MT-ND3, MT-ND4, MT-ND4L, MT-ND5, MT-ND6, MT-RNR2, MT1A, MT1B, MT1DP, MT1E, MT1F, MT1G, MT1H, MT1M, MT1X, MT2A
- MT3, MTA1, MTA2, MTA3, MTAP, MTARC1, MTARC2, MTBP, MTCH1, MTCH2, MTCL1, MTCL2, MTCL3, MTCP1, MTDH, MTERF1, MTERF2, MTERF3, MTERF4, MTF1, MTF2, MTFMT, MTFP1, MTFR1, MTFR1L, MTFR2, MTG1, MTG2, MTHFD1, MTHFD1L, MTHFD2, MTHFD2L, MTHFR, MTHFS, MTHFSD, MTIF2, MTIF3, MTM1, MTMR1, MTMR10, MTMR11, MTMR12, MTMR14, MTMR2, MTMR3, MTMR4, MTMR6, MTMR7, MTMR8, MTMR9
- MTNAP1, MTO1, MTOR, MTPAP, MTPN, MTR, MTRES1, MTREX, MTRF1, MTRF1L, MTRFR, MTRR, MTSS1, MTSS2, MTTP, MTURN, MTUS1, MTUS2, MTX1, MTX2, MTX3, MUC1, MUC12, MUC13, MUC20, MUC5AC, MUC5B, MUC7, MUCL1, MUCL3, MUL1, MUS81, MUTYH, MVB12A, MVB12B, MVD, MVK, MVP, MX1, MX2, MXD1, MXD3, MXD4, MXI1, MXRA7, MXRA8, MYADM, MYADML2, MYB, MYBBP1A
- MYBL1, MYBL2, MYBPC1, MYBPC2, MYBPC3, MYBPH, MYBPHL, MYC, MYCBP, MYCBP2, MYCBPAP, MYCL, MYCN, MYCT1, MYD88, MYEF2, MYEOV, MYF5, MYF6, MYG1, MYH1, MYH10, MYH11, MYH13, MYH14, MYH15, MYH2, MYH3, MYH4, MYH6, MYH7, MYH7B, MYH8, MYH9, MYL1, MYL10, MYL11, MYL12A, MYL12B, MYL2, MYL3, MYL4, MYL5, MYL6, MYL6B, MYL7, MYL9, MYLIP, MYLK, MYLK2
- MYLK3, MYLK4, MYNN, MYO10, MYO15A, MYO15B, MYO16, MYO18A, MYO18B, MYO19, MYO1A, MYO1B, MYO1C, MYO1D, MYO1E, MYO1F, MYO1G, MYO3A, MYO3B, MYO5A, MYO5B, MYO5C, MYO6, MYO7A, MYO7B, MYO9A, MYO9B, MYOC, MYOCD, MYOD1, MYOF, MYOG, MYOM1, MYOM2, MYOM3, MYORG, MYOT, MYOZ1, MYOZ2, MYOZ3, MYPN, MYPOP, MYRIP, MYSM1, MYT1, MYT1L, MYZAP, MZB1, MZF1, MZT1
- MZT2A, MZT2B, Mgu, N4BP1, N4BP2, N4BP2L2, N4BP3, NAA10, NAA11, NAA15, NAA16, NAA20, NAA25, NAA30, NAA35, NAA38, NAA40, NAA50, NAA60, NAA80, NAAA, NAALAD2, NAALADL2, NAB1, NAB2, NABP1, NABP2, NACA, NACA2, NACA4P, NACAD, NACC1, NACC2, NADK, NADK2, NADSYN1, NAE1, NAF1, NAGA, NAGK, NAGLU, NAGS, NAIF1, NAIP, NALCN, NAMPT, NANOG, NANOGNB, NANOGP8, NANOS1
- NANOS2, NANOS3, NANP, NANS, NAP1L1, NAP1L2, NAP1L3, NAP1L4, NAP1L5, NAPA, NAPB, NAPEPLD, NAPG, NAPRT, NAPSA, NARF, NARS1, NARS2, NASP, NAT1, NAT10, NAT14, NAT16, NAT2, NAT8, NAT8L, NAT9, NATD1, NAV1, NAV2, NAV3, NAXD, NAXE, NBAS, NBEA, NBEAL1, NBEAL2, NBN, NBPF1, NBPF10, NBPF11, NBPF12, NBPF14, NBPF15, NBPF20, NBPF3, NBPF8, NBPF9, NBR1, NCALD
- NCAM1, NCAM2, NCAPD2, NCAPD3, NCAPG, NCAPG2, NCAPH, NCAPH2, NCBP1, NCBP2, NCBP3, NCCRP1, NCDN, NCEH1, NCF1, NCF1B, NCF2, NCF4, NCK1, NCK2, NCKAP1, NCKAP1L, NCKAP5, NCKAP5L, NCKIPSD, NCL, NCLN, NCOA1, NCOA2, NCOA3, NCOA4, NCOA5, NCOA6, NCOA7, NCOR1, NCOR1P1, NCOR2, NCR1, NCS1, NCSTN, NDC1, NDC80, NDE1, NDEL1, NDFIP1, NDFIP2, NDN, NDOR1, NDP, NDRG1
- NDRG2, NDRG3, NDRG4, NDST1, NDST2, NDUFA1, NDUFA10, NDUFA11, NDUFA12, NDUFA13, NDUFA2, NDUFA3, NDUFA4, NDUFA4L2, NDUFA5, NDUFA6, NDUFA7, NDUFA8, NDUFA9, NDUFAB1, NDUFAF1, NDUFAF2, NDUFAF3, NDUFAF4, NDUFAF5, NDUFAF6, NDUFAF7, NDUFAF8, NDUFB1, NDUFB10, NDUFB11, NDUFB2, NDUFB3, NDUFB4, NDUFB5, NDUFB6, NDUFB7, NDUFB8, NDUFB9, NDUFC2, NDUFS1, NDUFS2, NDUFS3, NDUFS4, NDUFS5, NDUFS6, NDUFS7, NDUFS8, NDUFV1, NDUFV2
- NDUFV3, NEB, NEBL, NECAB1, NECAB2, NECAB3, NECAP1, NECAP2, NECTIN2, NECTIN3, NEDD1, NEDD4, NEDD4L, NEDD8, NEDD9, NEFH, NEFL, NEFM, NEGR1, NEIL1, NEIL2, NEIL3, NEK1, NEK10, NEK11, NEK2, NEK3, NEK4, NEK5, NEK6, NEK7, NEK8, NEK9, NELFA, NELFB, NELFCD, NELFE, NELL1, NELL2, NEMF, NEMP1, NEMP2, NENF, NEO1, NEPRO, NES, NET1, NETO2, NEU1, NEU2
- NEU3, NEU4, NEURL1, NEURL2, NEURL3, NEURL4, NEUROD1, NEUROD2, NEUROD4, NEUROD6, NEUROG1, NEUROG2, NEUROG3, NEXMIF, NEXN, NF1, NF2, NFASC, NFAT5, NFATC1, NFATC2, NFATC2IP, NFATC3, NFATC4, NFE2, NFE2L1, NFE2L2, NFE2L3, NFE4, NFIA, NFIB, NFIC, NFIL3, NFIX, NFKB1, NFKB2, NFKBIA, NFKBIB, NFKBID, NFKBIE, NFKBIL1, NFKBIZ, NFRKB, NFS1, NFU1, NFX1, NFXL1, NFYA, NFYB, NFYC
- NGB, NGDN, NGEF, NGFR, NGLY1, NGRN, NHEJ1, NHERF1, NHERF2, NHERF4, NHLH1, NHLH2, NHLRC1, NHLRC2, NHLRC4, NHP2, NHS, NHSL1, NHSL2, NHSL3, NIBAN1, NIBAN2, NIBAN3, NICN1, NIF3L1, NIFK, NIM1K, NIN, NINL, NIP7, NIPAL3, NIPBL, NIPSNAP1, NIPSNAP2, NIPSNAP3A, NISCH, NIT1, NIT2, NKAP, NKAPD1, NKAPL, NKD1, NKD2, NKG7, NKIRAS1, NKIRAS2, NKRF, NKTR, NKX2-1, NKX2-2
- NKX2-3, NKX2-4, NKX2-5, NKX3-1, NKX3-2, NKX6-1, NLE1, NLGN2, NLK, NLN, NLRC3, NLRC4, NLRC5, NLRP1, NLRP10, NLRP12, NLRP13, NLRP14, NLRP2, NLRP3, NLRP4, NLRP5, NLRP6, NLRP7, NLRP9, NLRX1, NMB, NMBR, NMD3, NME1, NME2, NME2P1, NME3, NME4, NME5, NME6, NME7, NME8, NMES1, NMI, NMNAT1, NMNAT2, NMNAT3, NMRAL1, NMRK1, NMRK2, NMT1, NMT2, NNAT, NNMT
- NNT, NOA1, NOB1, NOC2L, NOC3L, NOC4L, NOCT, NOD1, NOD2, NOL10, NOL11, NOL12, NOL3, NOL4, NOL4L, NOL6, NOL7, NOL8, NOL9, NOLC1, NOM1, NOMO1, NOMO2, NOMO3, NONO, NOP10, NOP14, NOP16, NOP2, NOP53, NOP56, NOP58, NOP9, NOPCHAP1, NOS1, NOS1AP, NOS2, NOS3, NOSIP, NOSTRIN, NOTCH1, NOTCH2, NOTCH3, NOTCH4, NOTO, NOTUM, NOVA1, NOVA2, NOX4, NOXA1
- NOXO1, NOXRED1, NPAS1, NPAS2, NPAS3, NPAS4, NPAT, NPC1, NPC1L1, NPC2, NPDC1, NPEPL1, NPEPPS, NPEPPSL1, NPFF, NPFFR2, NPHP1, NPHP3, NPHP4, NPHS2, NPIPA1, NPIPA7, NPIPB13, NPL, NPLOC4, NPM1, NPM2, NPM3, NPNT, NPPA, NPPB, NPPC, NPR1, NPR2, NPR3, NPRL2, NPRL3, NPTN, NPTX1, NPTX2, NPTXR, NPY1R, NQO1, NQO2, NR0B1, NR0B2, NR1D1, NR1D2, NR1H2, NR1H3
- NR1H4, NR1I2, NR1I3, NR2C1, NR2C2, NR2C2AP, NR2E1, NR2E3, NR2F1, NR2F2, NR2F6, NR3C1, NR3C2, NR4A1, NR4A2, NR4A3, NR5A1, NR5A2, NR6A1, NRAC, NRAP, NRARP, NRAS, NRBF2, NRBP1, NRBP2, NRDC, NRDE2, NREP, NRF1, NRG1, NRG2, NRG3, NRGN, NRIP1, NRIP2, NRIP3, NRK, NRL, NRM, NRP1, NRP2, NRSN1, NRSN2, NRXN1, NSA2, NSD1, NSD2, NSD3, NSDHL
- NSF, NSFL1C, NSG1, NSG2, NSL1, NSMAF, NSMCE1, NSMCE2, NSMCE3, NSMCE4A, NSMF, NSRP1, NSUN2, NSUN3, NSUN4, NSUN5, NSUN6, NSUN7, NT5C, NT5C1A, NT5C1B, NT5C2, NT5C3A, NT5C3B, NT5DC1, NT5DC2, NT5DC3, NT5E, NTAN1, NTAQ1, NTHL1, NTM, NTMT1, NTNG2, NTPCR, NTRK1, NTRK2, NTRK3, NTS, NUAK1, NUAK2, NUB1, NUBP1, NUBP2, NUBPL, NUCB1, NUCB2, NUCKS1, NUDC, NUDCD1
- NUDCD2, NUDCD3, NUDT1, NUDT10, NUDT11, NUDT12, NUDT13, NUDT14, NUDT15, NUDT16, NUDT16L1, NUDT18, NUDT2, NUDT21, NUDT22, NUDT3, NUDT4, NUDT4B, NUDT5, NUDT6, NUDT7, NUDT8, NUDT9, NUF2, NUFIP1, NUFIP2, NUMA1, NUMB, NUMBL, NUP107, NUP133, NUP153, NUP155, NUP160, NUP188, NUP205, NUP210L, NUP214, NUP35, NUP37, NUP42, NUP43, NUP50, NUP54, NUP58, NUP62, NUP62CL, NUP85, NUP88, NUP93
- NUP98, NUPR1, NUS1, NUSAP1, NUTF2, NUTM1, NUTM2F, NVL, NWD1, NXF1, NXF2B, NXF3, NXF5, NXN, NXNL1, NXPE2, NXPE3, NXPH2, NXT1, NXT2, NYAP1, NYAP2, NYNRIN, NYX, OAF, OARD1, OAS1, OAS2, OAS3, OASL, OAT, OAZ1, OAZ2, OAZ3, OBI1, OBSCN, OBSL1, OC90, OCA2, OCC1, OCEL1, OCIAD1, OCIAD2, OCM, OCM2, OCRL, ODAD1, ODAD2, ODAD3, ODAD4
- ODAM, ODC1, ODF1, ODF2, ODF2L, ODR4, OFCC1, OFD1, OGA, OGDH, OGDHL, OGFOD1, OGFOD2, OGFOD3, OGFR, OGFRL1, OGG1, OGT, OIP5, OLA1, OLFM1, OLFM2, OLFM3, OLFM4, OLFML2A, OLFML3, OLIG1, OLIG2, OLIG3, OLR1, OMA1, OMD, OMP, ONECUT1, ONECUT2, ONECUT3, OOEP, OPA1, OPA3, OPHN1, OPLAH, OPN3, OPRK1, OPTN, OR5H6, ORAI1, ORAI2, ORAI3, ORC1, ORC2
- ORC3, ORC4, ORC5, ORC6, ORM1, ORM2, OS9, OSBP, OSBP2, OSBPL10, OSBPL11, OSBPL1A, OSBPL2, OSBPL3, OSBPL5, OSBPL6, OSBPL8, OSBPL9, OSCAR, OSCP1, OSER1, OSGEP, OSGIN1, OSGIN2, OSMR, OSR1, OSR2, OSTC, OSTF1, OSTM1, OTC, OTOG, OTP, OTUB1, OTUB2, OTUD1, OTUD3, OTUD4, OTUD5, OTUD6A, OTUD6B, OTUD7A, OTUD7B, OTULIN, OTULINL, OTX1, OTX2, OVCA2, OVGP1, OVOL1
- OVOL2, OXA1L, OXCT1, OXCT2, OXLD1, OXNAD1, OXR1, OXSM, OXSR1, P2RX1, P2RX2, P2RX3, P2RX4, P2RX5, P2RX6, P2RX7, P2RY1, P3H1, P3H3, P3H4, P4HA1, P4HA2, P4HA3, P4HB, PA2G4, PAAF1, PAAT, PABIR1, PABIR2, PABIR3, PABPC1, PABPC1L, PABPC3, PABPC4, PABPC5, PABPN1, PACRG, PACRGL, PACS1, PACS2, PACSIN1, PACSIN2, PACSIN3, PADI1, PADI2, PADI3, PADI4, PADI6, PAF1, PAFAH1B1
- PAFAH1B2, PAFAH1B3, PAG1, PAGE1, PAGE2, PAGE3, PAGE5, PAGR1, PAH, PAICS, PAIP1, PAIP2, PAIP2B, PAK1, PAK1IP1, PAK2, PAK3, PAK4, PAK5, PAK6, PALB2, PALD1, PALLD, PALM, PALM2AKAP2, PALM3, PALMD, PALS1, PALS2, PAM, PAM16, PAN2, PAN3, PANK1, PANK2, PANK3, PANK4, PANX2, PAOX, PAPLN, PAPOLA, PAPOLB, PAPOLG, PAPPA2, PAPSS1, PAPSS2, PAQR4, PAQR5, PAQR6, PAQR7
- PAQR8, PARD3, PARD3B, PARD6A, PARD6B, PARD6G, PARG, PARK7, PARL, PARM1, PARN, PARP1, PARP10, PARP11, PARP12, PARP14, PARP15, PARP16, PARP2, PARP3, PARP4, PARP6, PARP8, PARP9, PARPBP, PARS2, PARVA, PARVB, PARVG, PASD1, PASK, PATJ, PATL1, PATZ1, PAWR, PAX1, PAX2, PAX3, PAX4, PAX5, PAX6, PAX7, PAX8, PAX9, PAXBP1, PAXIP1, PAXX, PBDC1, PBK, PBLD
- PBRM1, PBX1, PBX2, PBX3, PBX4, PBXIP1, PC, PCARE, PCBD1, PCBD2, PCBP1, PCBP2, PCBP3, PCBP4, PCCA, PCCB, PCDH1, PCDH10, PCDH15, PCDH17, PCDH18, PCDH19, PCDH20, PCDH9, PCDHA11, PCDHA12, PCDHA4, PCDHA6, PCDHAC1, PCDHAC2, PCDHB14, PCDHB15, PCDHB16, PCDHB2, PCDHB3, PCDHGA11, PCDHGA12, PCDHGA3, PCDHGA4, PCDHGA5, PCDHGA7, PCDHGA8, PCDHGA9, PCDHGB1, PCDHGB2, PCDHGB3, PCDHGB4, PCDHGB5, PCDHGC3, PCDHGC4
- PCDHGC5, PCED1A, PCED1B, PCF11, PCGF1, PCGF2, PCGF3, PCGF5, PCGF6, PCID2, PCIF1, PCK1, PCK2, PCLAF, PCLO, PCM1, PCMT1, PCMTD1, PCMTD2, PCNA, PCNP, PCNT, PCNX1, PCNX2, PCNX3, PCNX4, PCOLCE, PCOLCE2, PCP2, PCP4, PCP4L1, PCSK1N, PCSK2, PCSK7, PCSK9, PCTP, PCYOX1, PCYOX1L, PCYT1A, PCYT1B, PCYT2, PDAP1, PDC, PDCD10, PDCD11, PDCD1LG2, PDCD2, PDCD2L, PDCD4, PDCD5
- PDCD6, PDCD6IP, PDCD7, PDCL, PDCL2, PDCL3, PDE10A, PDE12, PDE1A, PDE1B, PDE1C, PDE2A, PDE3A, PDE3B, PDE4A, PDE4B, PDE4C, PDE4D, PDE4DIP, PDE5A, PDE6A, PDE6B, PDE6D, PDE6G, PDE6H, PDE7A, PDE7B, PDE8A, PDE8B, PDE9A, PDF, PDGFA, PDGFB, PDGFC, PDGFD, PDGFRA, PDGFRB, PDGFRL, PDHA1, PDHA2, PDHB, PDHX, PDIA2, PDIA3, PDIA5, PDIA6, PDIK1L, PDK1, PDK2, PDK3
- PDK4, PDLIM1, PDLIM2, PDLIM3, PDLIM4, PDLIM5, PDLIM7, PDP1, PDP2, PDPK1, PDPN, PDPR, PDRG1, PDS5A, PDS5B, PDSS1, PDSS2, PDX1, PDXDC1, PDXK, PDXP, PDYN, PDZD11, PDZD2, PDZD4, PDZD8, PDZD9, PDZK1, PDZK1IP1, PDZRN3, PDZRN4, PEA15, PEAK1, PEAR1, PEBP1, PEBP4, PECAM1, PECR, PEDS1, PEF1, PEG10, PEG3, PELI1, PELI2, PELI3, PELO, PELP1, PEMT, PENK, PEPD
- PER1, PER2, PER3, PERM1, PERP, PES1, PEX1, PEX10, PEX11A, PEX11B, PEX11G, PEX12, PEX13, PEX14, PEX16, PEX19, PEX2, PEX26, PEX3, PEX39, PEX5, PEX5L, PEX6, PEX7, PF4, PF4V1, PFAS, PFDN1, PFDN2, PFDN4, PFDN5, PFDN6, PFKFB1, PFKFB2, PFKFB3, PFKFB4, PFKL, PFKM, PFKP, PFN1, PFN2, PGA4, PGAM1, PGAM2, PGAM4, PGAM5, PGAP2, PGAP3, PGAP4, PGAP6
- PGBD1, PGBD2, PGBD3, PGC, PGCKA1, PGD, PGF, PGGHG, PGGT1B, PGK1, PGK2, PGLS, PGLYRP1, PGLYRP3, PGM1, PGM2, PGM2L1, PGM3, PGM5, PGP, PGPEP1, PGR, PGRMC1, PGRMC2, PGS1, PHACTR1, PHACTR2, PHACTR3, PHACTR4, PHAF1, PHAX, PHB1, PHB2, PHC1, PHC2, PHC3, PHETA1, PHETA2, PHF1, PHF10, PHF11, PHF12, PHF13, PHF14, PHF19, PHF2, PHF20, PHF20L1, PHF21A, PHF21B
- PHF23, PHF24, PHF3, PHF5A, PHF6, PHF7, PHF8, PHGDH, PHIP, PHKA1, PHKA2, PHKB, PHKG1, PHKG2, PHLDA1, PHLDA2, PHLDA3, PHLDB1, PHLDB2, PHLDB3, PHLPP1, PHLPP2, PHOSPHO1, PHOSPHO2, PHOX2A, PHOX2B, PHPT1, PHRF1, PHTF1, PHTF2, PHYH, PHYHD1, PHYHIP, PHYHIPL, PHYKPL, PI3, PI4K2A, PI4K2B, PI4KA, PI4KAP1, PI4KAP2, PI4KB, PIANP, PIAS1, PIAS2, PIAS3, PIAS4, PIBF1, PICALM, PICK1
- PID1, PIDD1, PIERCE1, PIERCE2, PIF1, PIGA, PIGB, PIGC, PIGF, PIGH, PIGK, PIGL, PIGN, PIGO, PIGP, PIGQ, PIGS, PIGU, PIGV, PIGX, PIH1D1, PIH1D2, PIK3AP1, PIK3C2A, PIK3C2B, PIK3C3, PIK3CA, PIK3CB, PIK3CD, PIK3CG, PIK3IP1, PIK3R1, PIK3R2, PIK3R3, PIK3R4, PIK3R5, PIK3R6, PIKFYVE, PILRB, PIM1, PIM2, PIM3, PIMREG, PIN1, PIN4, PINK1, PINX1, PIP4K2A, PIP4K2B, PIP4K2C
- PIP4P1, PIP4P2, PIP5K1A, PIP5K1B, PIP5K1C, PIP5KL1, PIPOX, PIPSL, PIR, PISD, PITHD1, PITPNA, PITPNB, PITPNC1, PITPNM1, PITPNM2, PITPNM3, PITRM1, PITX1, PITX2, PITX3, PIWIL1, PIWIL2, PIWIL3, PIWIL4, PJA1, PJA2, PKD1, PKD1L2, PKD2, PKD2L1, PKD2L2, PKHD1, PKIA, PKIB, PKIG, PKLR, PKM, PKMYT1, PKN1, PKN2, PKN3, PKNOX1, PKNOX2, PKP1, PKP2, PKP3, PKP4, PLA1A, PLA2G12B
- PLA2G15, PLA2G1B, PLA2G3, PLA2G4A, PLA2G4B, PLA2G4C, PLA2G4D, PLA2G4E, PLA2G4F, PLA2G6, PLA2R1, PLAA, PLAAT1, PLAAT2, PLAAT3, PLAAT4, PLAAT5, PLAC8, PLAG1, PLAGL1, PLAGL2, PLAT, PLB1, PLBD2, PLCB1, PLCB2, PLCB3, PLCB4, PLCD1, PLCD3, PLCD4, PLCE1, PLCG1, PLCG2, PLCH1, PLCL2, PLCXD1, PLCXD2, PLCXD3, PLCZ1, PLD1, PLD2, PLD3, PLD6, PLEC, PLEK, PLEK2, PLEKHA1, PLEKHA2, PLEKHA3
- PLEKHA4, PLEKHA5, PLEKHA6, PLEKHA7, PLEKHA8, PLEKHF1, PLEKHF2, PLEKHG1, PLEKHG2, PLEKHG3, PLEKHG4, PLEKHG4B, PLEKHG5, PLEKHG6, PLEKHG7, PLEKHH1, PLEKHH2, PLEKHH3, PLEKHJ1, PLEKHM1, PLEKHM2, PLEKHM3, PLEKHN1, PLEKHO1, PLEKHO2, PLEKHS1, PLIN1, PLIN2, PLIN3, PLIN4, PLIN5, PLK1, PLK2, PLK3, PLK4, PLN, PLP2, PLPBP, PLPP2, PLPP4, PLPP5, PLPP6, PLPPR1, PLPPR2, PLPPR3, PLRG1, PLS1, PLS3, PLSCR1, PLSCR3
- PLSCR4, PLTP, PLVAP, PLXDC1, PLXDC2, PLXNA1, PLXNA2, PLXNA3, PLXNA4, PLXNC1, PLXND1, PM20D1, PM20D2, PMAIP1, PMEPA1, PMF1, PMFBP1, PML, PMM1, PMM2, PMP2, PMPCA, PMPCB, PMS1, PMS2, PMS2CL, PMS2P3, PMS2P5, PMVK, PNCK, PNISR, PNKD, PNKP, PNLDC1, PNMA1, PNMA2, PNMA3, PNMA5, PNMA6A, PNMA8A, PNMA8B, PNMT, PNN, PNO1, PNOC, PNP, PNPLA1, PNPLA2, PNPLA3, PNPLA4
- PNPLA5, PNPLA6, PNPLA7, PNPLA8, PNPO, PNPT1, PNRC1, PNRC2, POC1A, POC1B, POC5, PODN, PODXL, PODXL2, POF1B, POFUT1, POGK, POGLUT2, POGLUT3, POGZ, POLA1, POLA2, POLB, POLD1, POLD2, POLD3, POLD4, POLDIP2, POLDIP3, POLE, POLE2, POLE3, POLE4, POLG, POLG2, POLH, POLI, POLK, POLL, POLM, POLN, POLQ, POLR1A, POLR1B, POLR1C, POLR1D, POLR1E, POLR1F, POLR1G, POLR1H
- POLR2A, POLR2B, POLR2C, POLR2D, POLR2E, POLR2F, POLR2G, POLR2H, POLR2I, POLR2J, POLR2J2, POLR2J3, POLR2K, POLR2L, POLR2M, POLR3A, POLR3B, POLR3C, POLR3D, POLR3E, POLR3F, POLR3G, POLR3GL, POLR3H, POLR3K, POLRMT, POM121, POM121B, POM121C, POM121L1P, POMC, POMGNT1, POMK, POMP, POMT1, POMZP3, PON2, POP1, POP4, POP5, POP7, POPDC1, POPDC3, POR, PORCN, POSTN, POT1, POTEB, POTEB3, POTEC
- POTED, POTEE, POTEF, POTEH, POTEKP, POU1F1, POU2AF1, POU2AF2, POU2F1, POU2F2, POU2F3, POU3F1, POU3F2, POU3F3, POU3F4, POU4F1, POU4F2, POU4F3, POU5F1, POU5F2, POU6F2, PP2D1, PPA1, PPA2, PPAN, PPARA, PPARD, PPARG, PPARGC1A, PPARGC1B, PPAT, PPBP, PPCDC, PPCS, PPEF1, PPEF2, PPFIA1, PPFIA2, PPFIA3, PPFIA4, PPFIBP1, PPFIBP2, PPHLN1, PPIA, PPIAL4A, PPIB, PPIC, PPID, PPIE, PPIF
- PPIG, PPIH, PPIL1, PPIL2, PPIL3, PPIL4, PPIL6, PPIP5K1, PPIP5K2, PPL, PPM1A, PPM1B, PPM1D, PPM1E, PPM1F, PPM1G, PPM1H, PPM1J, PPM1K, PPM1L, PPM1M, PPME1, PPOX, PPP1CA, PPP1CB, PPP1CC, PPP1R10, PPP1R11, PPP1R12A, PPP1R12B, PPP1R12C, PPP1R13B, PPP1R13L, PPP1R14A, PPP1R14B, PPP1R14C, PPP1R15A, PPP1R15B, PPP1R16A, PPP1R16B, PPP1R17, PPP1R18, PPP1R1A, PPP1R1B, PPP1R2, PPP1R21, PPP1R26, PPP1R27, PPP1R2B, PPP1R2C
- PPP1R35, PPP1R37, PPP1R3B, PPP1R3C, PPP1R3D, PPP1R3E, PPP1R3F, PPP1R7, PPP1R8, PPP1R9A, PPP1R9B, PPP2CA, PPP2CB, PPP2R1A, PPP2R1B, PPP2R2A, PPP2R2B, PPP2R2C, PPP2R2D, PPP2R3A, PPP2R3B, PPP2R3C, PPP2R5A, PPP2R5B, PPP2R5C, PPP2R5D, PPP2R5E, PPP3CA, PPP3CB, PPP3CC, PPP3R1, PPP3R2, PPP4C, PPP4R1, PPP4R2, PPP4R3A, PPP4R3B, PPP4R4, PPP5C, PPP6C, PPP6R1, PPP6R2, PPP6R3, PPRC1, PPT1, PPT2, PPTC7, PPWD1, PQBP1, PRAF2
- PRAG1, PRAM1, PRAME, PRAMEF10, PRAMEF17, PRAMEF5, PRAMEF8, PRB1, PRC1, PRCC, PRCP, PRDM1, PRDM10, PRDM11, PRDM13, PRDM14, PRDM15, PRDM16, PRDM2, PRDM4, PRDM5, PRDM6, PRDM7, PRDM8, PRDM9, PRDX1, PRDX2, PRDX3, PRDX4, PRDX5, PRDX6, PREB, PRELID1, PRELID3A, PRELID3B, PREP, PREPL, PREX1, PREX2, PRF1, PRICKLE1, PRICKLE2, PRICKLE3, PRIM1, PRIM2, PRIMA1, PRIMPOL, PRKAA1, PRKAA2, PRKAB1
- PRKAB2, PRKACA, PRKACB, PRKACG, PRKAG1, PRKAG2, PRKAG3, PRKAR1A, PRKAR1B, PRKAR2A, PRKAR2B, PRKCA, PRKCB, PRKCD, PRKCE, PRKCG, PRKCH, PRKCI, PRKCQ, PRKCSH, PRKCZ, PRKD1, PRKD2, PRKD3, PRKDC, PRKG1, PRKG2, PRKN, PRKRA, PRKRIP1, PRKX, PRKY, PRLR, PRM1, PRM2, PRMT1, PRMT2, PRMT3, PRMT5, PRMT6, PRMT7, PRMT8, PRMT9, PRND, PRNP, PROCA1, PROCR, PROM2, PROP1, PRORP
- PROS1, PROSER1, PROSER2, PROSER3, PROX1, PRP4K, PRPF18, PRPF19, PRPF3, PRPF31, PRPF38A, PRPF38B, PRPF39, PRPF4, PRPF40A, PRPF40B, PRPF6, PRPF8, PRPH, PRPH2, PRPS1, PRPS1L1, PRPS2, PRPSAP1, PRPSAP2, PRR11, PRR12, PRR13, PRR14, PRR14L, PRR15, PRR16, PRR19, PRR20A, PRR20B, PRR20C, PRR20D, PRR20E, PRR22, PRR23B, PRR3, PRR30, PRR32, PRR35, PRR36, PRR5, PRR5L, PRR7, PRRC1, PRRC2A
- PRRC2B, PRRC2C, PRRG1, PRRG2, PRRT2, PRRT3, PRRT4, PRRX1, PRRX2, PRSS12, PRSS16, PRSS2, PRSS21, PRSS22, PRSS23, PRSS3, PRSS33, PRSS50, PRSS53, PRSS56, PRSS8, PRTFDC1, PRTG, PRTN3, PRUNE1, PRUNE2, PRX, PRXL2A, PRXL2B, PRXL2C, PSAP, PSAT1, PSD, PSD2, PSD3, PSD4, PSEN1, PSEN2, PSG11, PSIP1, PSKH1, PSKH2, PSMA1, PSMA2, PSMA3, PSMA4, PSMA5, PSMA6, PSMA7, PSMA8
- PSMB1, PSMB10, PSMB11, PSMB2, PSMB3, PSMB4, PSMB5, PSMB6, PSMB7, PSMB8, PSMB9, PSMC1, PSMC2, PSMC3, PSMC3IP, PSMC4, PSMC5, PSMC6, PSMD1, PSMD10, PSMD11, PSMD12, PSMD13, PSMD14, PSMD2, PSMD3, PSMD4, PSMD5, PSMD6, PSMD7, PSMD8, PSMD9, PSME1, PSME2, PSME3, PSME3IP1, PSME4, PSMF1, PSMG1, PSMG2, PSMG3, PSMG4, PSPC1, PSPH, PSRC1, PSTPIP1, PSTPIP2, PTAFR, PTAR1, PTBP1
- PTBP2, PTBP3, PTCD1, PTCD2, PTCD3, PTCH1, PTCRA, PTDSS1, PTEN, PTER, PTF1A, PTGDS, PTGER3, PTGES, PTGES2, PTGES3, PTGFR, PTGIR, PTGIS, PTGR1, PTGR2, PTGR3, PTGS1, PTGS2, PTH1R, PTHLH, PTK2, PTK2B, PTK6, PTK7, PTMA, PTMS, PTN, PTOV1, PTP4A1, PTP4A2, PTP4A3, PTPA, PTPDC1, PTPMT1, PTPN1, PTPN11, PTPN12, PTPN13, PTPN14, PTPN18, PTPN2, PTPN20, PTPN21, PTPN22
- PTPN23, PTPN3, PTPN4, PTPN5, PTPN6, PTPN7, PTPN9, PTPRA, PTPRB, PTPRD, PTPRE, PTPRH, PTPRK, PTPRM, PTPRN, PTPRN2, PTPRQ, PTPRR, PTPRS, PTPRT, PTPRZ1, PTRH1, PTRH2, PTRHD1, PTS, PTTG1, PTTG1IP, PTTG2, PUDP, PUF60, PUM1, PUM2, PUM3, PURA, PURB, PURG, PUS1, PUS10, PUS7, PUS7L, PUSL1, PVALB, PVR, PVRIG, PWP1, PWP2, PWWP2A, PWWP2B, PWWP3A, PWWP3B
- PXDC1, PXDNL, PXK, PXMP2, PXMP4, PXN, PXT1, PXYLP1, PYCARD, PYCR1, PYCR2, PYCR3, PYDC1, PYDC2, PYGB, PYGL, PYGM, PYGO1, PYGO2, PYHIN1, PYM1, PYROXD1, PYROXD2, PYURF, QARS1, QDPR, QKI, QNG1, QPCT, QPCTL, QPRT, QRFPR, QRICH1, QRICH2, QRSL1, QSER1, QSOX1, QSOX2, QTRT1, QTRT2, R3HCC1, R3HCC1L, R3HDM1, R3HDM2, R3HDM4, RAB10, RAB11A, RAB11B, RAB11FIP1, RAB11FIP2
- RAB11FIP3, RAB11FIP4, RAB11FIP5, RAB12, RAB13, RAB14, RAB15, RAB17, RAB18, RAB19, RAB1A, RAB1B, RAB1C, RAB20, RAB21, RAB23, RAB24, RAB25, RAB26, RAB27A, RAB27B, RAB28, RAB29, RAB2B, RAB30, RAB31, RAB32, RAB33A, RAB33B, RAB34, RAB35, RAB36, RAB37, RAB38, RAB39A, RAB39B, RAB3A, RAB3B, RAB3C, RAB3D, RAB3GAP1, RAB3GAP2, RAB3IL1, RAB3IP, RAB40A, RAB40AL, RAB40B, RAB40C, RAB41, RAB43
- RAB4A, RAB4B, RAB5A, RAB5B, RAB5C, RAB5IF, RAB6A, RAB6B, RAB6C, RAB7A, RAB7B, RAB8A, RAB8B, RAB9A, RAB9B, RABAC1, RABEP1, RABEP2, RABEPK, RABGAP1, RABGAP1L, RABGEF1, RABGGTA, RABGGTB, RABIF, RABL2A, RABL2B, RABL3, RABL6, RAC1, RAC2, RAC3, RACGAP1, RACK1, RAD1, RAD17, RAD18, RAD21, RAD21L1, RAD23A, RAD23B, RAD50, RAD51, RAD51AP1, RAD51AP2, RAD51B, RAD51C, RAD51D, RAD52, RAD54B
- RAD54L, RAD54L2, RAD9A, RAD9B, RADIL, RADX, RAE1, RAET1E, RAET1G, RAET1L, RAF1, RAG1, RAG2, RAI1, RAI14, RAI2, RALA, RALB, RALBP1, RALGAPA1, RALGAPA2, RALGAPB, RALGDS, RALGPS1, RALGPS2, RALY, RALYL, RAMAC, RAMP1, RAMP2, RAMP3, RAN, RANBP1, RANBP10, RANBP17, RANBP2, RANBP3, RANBP3L, RANBP6, RANBP9, RANGAP1, RANGRF, RAP1A, RAP1B, RAP1GAP, RAP1GAP2, RAP1GDS1, RAP2A, RAP2B, RAP2C
- RAPGEF1, RAPGEF2, RAPGEF3, RAPGEF4, RAPGEF5, RAPGEF6, RAPGEFL1, RAPH1, RAPSN, RARA, RARB, RARG, RARS1, RARS2, RASA1, RASA2, RASA3, RASA4, RASA4B, RASAL1, RASAL2, RASAL3, RASD1, RASD2, RASEF, RASGEF1A, RASGEF1B, RASGEF1C, RASGRF1, RASGRF2, RASGRP1, RASGRP2, RASGRP3, RASGRP4, RASIP1, RASL10A, RASL10B, RASL11A, RASL11B, RASL12, RASSF1, RASSF10, RASSF2, RASSF3, RASSF4, RASSF5, RASSF6, RASSF7, RASSF8, RASSF9
- RAVER1, RAVER2, RAX, RAX2, RB1, RB1CC1, RBAK, RBBP4, RBBP5, RBBP6, RBBP7, RBBP8, RBBP8NL, RBBP9, RBCK1, RBFA, RBFOX1, RBFOX2, RBFOX3, RBIS, RBKS, RBL1, RBL2, RBM10, RBM11, RBM12, RBM12B, RBM14, RBM15, RBM15B, RBM17, RBM18, RBM19, RBM20, RBM22, RBM23, RBM24, RBM25, RBM26, RBM27, RBM28, RBM3, RBM33, RBM34, RBM38, RBM39, RBM4, RBM41, RBM42, RBM43
- RBM45, RBM46, RBM47, RBM48, RBM4B, RBM5, RBM6, RBM7, RBM8A, RBMS1, RBMS2, RBMS3, RBMX, RBMX2, RBMXL1, RBMXL2, RBMXL3, RBMY1A1, RBMY1C, RBMY1E, RBMY1F, RBP1, RBP2, RBP5, RBP7, RBPJ, RBPJL, RBPMS, RBPMS2, RBSN, RBX1, RC3H1, RC3H2, RCAN1, RCAN2, RCAN3, RCBTB1, RCBTB2, RCC1, RCC1L, RCC2, RCCD1, RCHY1, RCL1, RCN2, RCN3, RCOR1, RCOR2, RCOR3, RCSD1
- RCVRN, RDH10, RDH11, RDH12, RDH13, RDH14, RDH5, RDM1, RDX, REC8, RECQL, RECQL4, RECQL5, REDIC1, REEP1, REEP2, REEP4, REG3A, REG4, REL, RELA, RELB, RELCH, RELL1, RELL2, RELN, RELT, REM1, REM2, REN, RENBP, REP15, REPIN1, REPS1, REPS2, RER1, RERE, RERG, RESF1, REST, RET, RETREG1, RETREG2, RETREG3, RETSAT, REV1, REV3L, REX1BD, REXO1, REXO1L1P
- REXO2, REXO4, REXO5, RFC1, RFC2, RFC3, RFC4, RFC5, RFESD, RFFL, RFK, RFLNA, RFLNB, RFPL1, RFPL2, RFPL3, RFPL4A, RFPL4B, RFT1, RFTN1, RFTN2, RFWD3, RFX1, RFX2, RFX3, RFX4, RFX5, RFX6, RFX7, RFXANK, RFXAP, RGCC, RGL1, RGL2, RGL3, RGL4, RGMA, RGMB, RGN, RGP1, RGPD1, RGPD2, RGPD3, RGPD4, RGPD6, RGPD8, RGS1, RGS10, RGS11, RGS12
- RGS13, RGS14, RGS16, RGS17, RGS18, RGS19, RGS2, RGS20, RGS22, RGS3, RGS4, RGS5, RGS6, RGS7, RGS7BP, RGS8, RGS9, RGS9BP, RGSL1, RHBDD2, RHBDD3, RHBDL1, RHBG, RHEB, RHEBL1, RHNO1, RHOA, RHOB, RHOBTB1, RHOBTB2, RHOBTB3, RHOC, RHOD, RHOF, RHOG, RHOH, RHOJ, RHOQ, RHOT1, RHOT2, RHOU, RHOV, RHOXF1, RHOXF2, RHPN1, RHPN2, RIBC1, RIBC2, RIC1, RIC3
- RIC8A, RIC8B, RICTOR, RIDA, RIF1, RIGI, RILP, RILPL1, RILPL2, RIMBP2, RIMBP3, RIMBP3C, RIMKLA, RIMKLB, RIMOC1, RIMS1, RIMS2, RIMS3, RIMS4, RIN1, RIN2, RIN3, RING1, RINT1, RIOK1, RIOK2, RIOK3, RIOX1, RIOX2, RIPK1, RIPK2, RIPK3, RIPK4, RIPOR1, RIPOR2, RIPOR3, RIPPLY1, RIPPLY2, RIPPLY3, RIT1, RIT2, RITA1, RLBP1, RLF, RLIM, RMC1, RMDN1, RMDN2, RMDN3, RMI1
- RMI2, RMND1, RMND5A, RMND5B, RNASE1, RNASE2, RNASE6, RNASE7, RNASEH1, RNASEH2A, RNASEH2B, RNASEH2C, RNASEL, RNASET2, RND1, RND2, RND3, RNF10, RNF11, RNF111, RNF113A, RNF113B, RNF114, RNF115, RNF121, RNF123, RNF125, RNF126, RNF13, RNF130, RNF135, RNF138, RNF139, RNF14, RNF141, RNF144A, RNF144B, RNF146, RNF149, RNF151, RNF152, RNF157, RNF166, RNF167, RNF168, RNF169, RNF17, RNF170, RNF180, RNF181
- RNF182, RNF183, RNF185, RNF186, RNF187, RNF19A, RNF19B, RNF2, RNF20, RNF207, RNF208, RNF212, RNF213, RNF214, RNF215, RNF216, RNF217, RNF220, RNF222, RNF24, RNF25, RNF26, RNF31, RNF32, RNF34, RNF38, RNF39, RNF4, RNF40, RNF41, RNF44, RNF5, RNF6, RNF7, RNF8, RNFT1, RNFT2, RNGTT, RNH1, RNMT, RNPC3, RNPEP, RNPEPL1, RNPS1, RO60, ROBO1, ROBO2, ROBO3, ROCK1, ROCK2
- ROGDI, ROM1, ROMO1, ROPN1, ROPN1B, ROPN1L, RORA, RORB, RORC, ROS1, RP1, RP1L1, RP2, RP9, RPA1, RPA2, RPA3, RPA4, RPAIN, RPAP1, RPAP2, RPAP3, RPE, RPE65, RPF1, RPF2, RPGR, RPGRIP1, RPGRIP1L, RPH3A, RPH3AL, RPIA, RPL10, RPL10A, RPL10L, RPL11, RPL12, RPL13, RPL13A, RPL13AP3, RPL14, RPL15, RPL17, RPL18, RPL18A, RPL19, RPL21, RPL22, RPL22L1, RPL23
- RPL23A, RPL24, RPL26, RPL26L1, RPL27, RPL27A, RPL28, RPL29, RPL3, RPL30, RPL31, RPL32, RPL34, RPL35, RPL35A, RPL36, RPL36A, RPL36AL, RPL37, RPL37A, RPL38, RPL39, RPL39L, RPL39P5, RPL3L, RPL4, RPL41, RPL5, RPL6, RPL7, RPL7A, RPL7L1, RPL8, RPL9P8, RPLP0, RPLP0P6, RPLP1, RPLP2, RPN1, RPN2, RPP14, RPP21, RPP25, RPP25L, RPP30, RPP38, RPP40, RPRD1A, RPRD1B, RPRD2
- RPS10, RPS10P5, RPS11, RPS12, RPS13, RPS14, RPS15, RPS15A, RPS16, RPS17, RPS18, RPS19, RPS19BP1, RPS2, RPS20, RPS21, RPS23, RPS24, RPS25, RPS26, RPS26P11, RPS27, RPS27A, RPS27L, RPS28, RPS29, RPS3, RPS3A, RPS4X, RPS4Y1, RPS4Y2, RPS5, RPS6, RPS6KA1, RPS6KA2, RPS6KA3, RPS6KA4, RPS6KA5, RPS6KA6, RPS6KB1, RPS6KB2, RPS6KC1, RPS6KL1, RPS7, RPS8, RPS9, RPSA, RPTN, RPTOR, RPUSD1
- RPUSD2, RPUSD3, RPUSD4, RRAD, RRAGA, RRAGB, RRAGC, RRAGD, RRAS, RRAS2, RRBP1, RREB1, RRM1, RRM2, RRM2B, RRN3, RRP1, RRP12, RRP15, RRP1B, RRP36, RRP7A, RRP8, RRP9, RRS1, RSAD1, RSAD2, RSBN1, RSBN1L, RSC1A1, RSF1, RSKR, RSL1D1, RSL24D1, RSPH1, RSPH10B, RSPH10B2, RSPH14, RSPH3, RSPH6A, RSPH9, RSPO1, RSPO4, RSPRY1, RSRC1, RSRC2, RSRP1, RSU1, RTBDN, RTCA
- RTCB, RTEL1, RTF1, RTF2, RTKN, RTKN2, RTL1, RTL10, RTL4, RTL6, RTL8A, RTL9, RTN1, RTN2, RTN4, RTN4IP1, RTN4R, RTN4RL1, RTN4RL2, RTP4, RTP5, RTRAF, RTTN, RUBCN, RUBCNL, RUFY1, RUFY2, RUFY3, RUFY4, RUNDC3A, RUNDC3B, RUNX1, RUNX1T1, RUNX2, RUNX3, RUSC1, RUSC1-AS1, RUSC2, RUSF1, RUVBL1, RUVBL2, RWDD1, RWDD2A, RWDD2B, RWDD3, RWDD4, RXRA, RXRB, RXRG, RXYLT1
- RYBP, RYK, RYR1, RYR2, RYR3, S100A1, S100A10, S100A11, S100A12, S100A13, S100A14, S100A16, S100A2, S100A3, S100A4, S100A5, S100A6, S100A7, S100A7A, S100A7L2, S100A8, S100A9, S100B, S100G, S100P, S100PBP, S100Z, S1PR1, S1PR4, SAA1, SAAL1, SACM1L, SACS, SAE1, SAFB, SAFB2, SAG, SAGE1, SALL1, SALL2, SALL3, SALL4, SAMD1, SAMD11, SAMD12, SAMD13, SAMD3, SAMD4A, SAMD4B, SAMD7
- SAMD8, SAMD9, SAMD9L, SAMHD1, SAMM50, SAMSN1, SAMTOR, SANBR, SAP130, SAP18, SAP25, SAP30, SAP30BP, SAP30L, SAPCD1, SAPCD2, SAR1A, SAR1B, SARAF, SARDH, SARG, SARM1, SARNP, SARS1, SARS2, SART1, SART3, SASH1, SASH3, SASS6, SAT1, SAT2, SATB1, SATB2, SAV1, SAXO1, SAXO2, SAXO4, SAXO5, SAYSD1, SBDS, SBF1, SBF2, SBK1, SBK3, SBNO1, SBNO2, SBSN, SBSPON, SC5D
- SCAF1, SCAF11, SCAF4, SCAF8, SCAI, SCAMP1, SCAMP2, SCAMP3, SCAMP4, SCAND1, SCAND3, SCAP, SCAPER, SCARA3, SCARB1, SCARB2, SCARF2, SCCPDH, SCD, SCEL, SCFD1, SCFD2, SCG2, SCG3, SCG5, SCGN, SCHIP1, SCIN, SCLT1, SCLY, SCMH1, SCML1, SCML2, SCML4, SCN1A, SCN3B, SCN4A, SCN5A, SCN8A, SCNM1, SCNN1A, SCNN1B, SCNN1D, SCNN1G, SCO1, SCO2, SCOC, SCP2, SCPEP1, SCRIB
- SCRN1, SCRN2, SCRN3, SCTR, SCX, SCYL1, SCYL2, SCYL3, SDAD1, SDC2, SDC3, SDCBP, SDCBP2, SDCCAG8, SDE2, SDF2, SDF4, SDHA, SDHAF1, SDHAF2, SDHAF3, SDHAF4, SDHB, SDHC, SDHD, SDK1, SDK2, SDR16C5, SDR39U1, SDR42E1, SDR9C7, SDS, SDSL, SEC11A, SEC11C, SEC13, SEC14L1, SEC14L2, SEC14L3, SEC14L4, SEC14L5, SEC16A, SEC16B, SEC22A, SEC22B, SEC23A, SEC23B, SEC23IP, SEC24A, SEC24B
- SEC24C, SEC24D, SEC31A, SEC31B, SEC62, SECISBP2, SECISBP2L, SECTM1, SEH1L, SEL1L2, SEL1L3, SELE, SELENBP1, SELENOF, SELENOH, SELENOK, SELENOM, SELENON, SELENOO, SELENOP, SELENOS, SELENOV, SELENOW, SELL, SELP, SEM1, SEMA3A, SEMA3C, SEMA3E, SEMA4A, SEMA4B, SEMA4D, SEMA4F, SEMA5B, SEMA6A, SEMG1, SENP1, SENP2, SENP3, SENP5, SENP6, SENP7, SENP8, SEPHS1, SEPHS2, SEPSECS, SEPTIN1, SEPTIN10, SEPTIN11, SEPTIN12
- SEPTIN14, SEPTIN2, SEPTIN3, SEPTIN4, SEPTIN5, SEPTIN6, SEPTIN7, SEPTIN8, SEPTIN9, SERAC1, SERBP1, SERF1A, SERF2, SERGEF, SERHL, SERHL2, SERINC1, SERP1, SERPINA1, SERPINA10, SERPINA3, SERPINA5, SERPINB1, SERPINB10, SERPINB11, SERPINB12, SERPINB13, SERPINB2, SERPINB3, SERPINB4, SERPINB5, SERPINB6, SERPINB7, SERPINB8, SERPINB9, SERPIND1, SERPINE1, SERPINE2, SERPING1, SERPINI1, SERTAD1, SERTAD2, SERTAD3, SERTAD4, SERTM1, SESN1, SESN2, SESN3, SESTD1, SET
- SETBP1, SETD1A, SETD1B, SETD2, SETD3, SETD4, SETD5, SETD6, SETD7, SETD9, SETDB1, SETDB2, SETMAR, SETSIP, SETX, SEZ6, SF1, SF3A1, SF3A2, SF3A3, SF3B1, SF3B2, SF3B3, SF3B4, SF3B5, SF3B6, SFI1, SFMBT1, SFMBT2, SFN, SFPQ, SFR1, SFRP1, SFRP2, SFRP4, SFRP5, SFSWAP, SFT2D1, SFXN1, SFXN2, SFXN3, SFXN4, SFXN5, SGCB, SGCE, SGCG, SGF29, SGIP1, SGK1, SGK2
- SGK3, SGMS1, SGO1, SGO2, SGPL1, SGPP1, SGSH, SGSM1, SGSM2, SGSM3, SGTA, SGTB, SH2B1, SH2B2, SH2B3, SH2D1A, SH2D1B, SH2D2A, SH2D3A, SH2D3C, SH2D4A, SH2D5, SH3BGR, SH3BGRL, SH3BGRL2, SH3BGRL3, SH3BP1, SH3BP2, SH3BP4, SH3BP5, SH3BP5L, SH3D19, SH3D21, SH3GL1, SH3GL2, SH3GL3, SH3GLB1, SH3GLB2, SH3KBP1, SH3PXD2A, SH3PXD2B, SH3RF1, SH3RF2, SH3RF3, SH3TC1, SH3YL1, SHANK1, SHANK2, SHANK3, SHARPIN